Maltose and Maltodextrin Utilization (SEED subsystem)

Functional roles, each with the reactions it catalyses.

Oligo-1,6-glucosidase (EC 3.2.1.10)
  rxn00022: H2O + Maltose => 2 D-Glucose
  rxn00575: H2O + Sucrose => D-Glucose + D-Fructose
  rxn01259: H2O + Brachiose <=> 2 D-Glucose
  rxn05746: H2O + Amylotriose => D-Glucose + Maltose
  rxn08933: H2O + Maltotetraose => D-Glucose + Amylotriose
  rxn08934: H2O + Maltopentaose => D-Glucose + Maltotetraose
  rxn08935: H2O + Maltohexaose => D-Glucose + Maltopentaose
  rxn08936: H2O + Maltoheptaose <=> D-Glucose + Maltohexaose
  rxn09989: 5 H2O + Dextrin <=> 6 D-Glucose
Aldose 1-epimerase (EC 5.1.3.3)
  rxn01171: D-Glucose <=> beta-D-Glucose
Multiple sugar ABC transporter, ATP-binding protein
  rxn05147: H2O [inside] + ATP [inside] + D-Glucose [outside] => ADP [inside] + Phosphate [inside] + D-Glucose [inside] + H+ [inside]
  rxn05170: H2O [inside] + ATP [inside] + Maltose [outside] => ADP [inside] + Phosphate [inside] + H+ [inside] + Maltose [inside]
  rxn05173: H2O [inside] + ATP [inside] + L-Arabinose [outside] => ADP [inside] + Phosphate [inside] + H+ [inside] + L-Arabinose [inside]
PTS system, maltose and glucose-specific IIB component (EC 2.7.1.69)
  rxn05226: D-Glucose [outside] + Phosphoenolpyruvate [inside] => Pyruvate [inside] + D-glucose-6-phosphate [inside]
  rxn05607: Phosphoenolpyruvate [inside] + Maltose [outside] => Pyruvate [inside] + maltose-6-phosphate [inside]
PTS system, maltose and glucose-specific IIC component (EC 2.7.1.69)
  rxn05226: D-Glucose [outside] + Phosphoenolpyruvate [inside] => Pyruvate [inside] + D-glucose-6-phosphate [inside]
  rxn05607: Phosphoenolpyruvate [inside] + Maltose [outside] => Pyruvate [inside] + maltose-6-phosphate [inside]
Maltose phosphorylase (EC 2.4.1.8)
  rxn01132: Phosphate + Maltose <=> D-Glucose + beta-D-Glucose 1-phosphate
  rxn01966: Phosphate + TRHL <=> D-Glucose + beta-D-Glucose 1-phosphate
Beta-phosphoglucomutase (EC 5.4.2.6)
  rxn01967: beta-D-Glucose 1-phosphate <=> beta-D-Glucose 6-phosphate
Glycogen phosphorylase (EC 2.4.1.1)
  rxn05740: Phosphate + Glycogen <=> Glucose-1-phosphate + glycogen(n-1)
Maltodextrin phosphorylase (EC 2.4.1.1)
  rxn05740: Phosphate + Glycogen <=> Glucose-1-phosphate + glycogen(n-1)
  rxn08941: Phosphate + Maltopentaose <=> Glucose-1-phosphate + Maltotetraose
  rxn08942: Phosphate + Maltohexaose <=> Glucose-1-phosphate + Maltopentaose
  rxn08943: Phosphate + Maltoheptaose <=> Glucose-1-phosphate + Maltohexaose
4-alpha-glucanotransferase (amylomaltase) (EC 2.4.1.25)
  rxn08126: Maltose + Amylotriose <=> D-Glucose + Maltotetraose
  rxn08127: Maltose + Maltotetraose <=> D-Glucose + Maltopentaose
  rxn08128: Maltose + Maltopentaose <=> D-Glucose + Maltohexaose
  rxn08129: Maltose + Maltohexaose <=> D-Glucose + Maltoheptaose
Maltoporin (maltose/maltodextrin high-affinity receptor, phage lambda receptor protein)
  rxn05170: H2O [inside] + ATP [inside] + Maltose [outside] => ADP [inside] + Phosphate [inside] + H+ [inside] + Maltose [inside]
  rxn05607: Phosphoenolpyruvate [inside] + Maltose [outside] => Pyruvate [inside] + maltose-6-phosphate [inside]
  rxn05608: H2O [inside] + ATP [inside] + Amylotriose [outside] => ADP [inside] + Phosphate [inside] + H+ [inside] + Amylotriose [inside]
  rxn10174: H2O [inside] + ATP [inside] + Maltohexaose [outside] => ADP [inside] + Phosphate [inside] + H+ [inside] + Maltohexaose [inside]
Maltose/maltodextrin ABC transporter, permease protein MalF
  rxn05170: H2O [inside] + ATP [inside] + Maltose [outside] => ADP [inside] + Phosphate [inside] + H+ [inside] + Maltose [inside]
  rxn05608: H2O [inside] + ATP [inside] + Amylotriose [outside] => ADP [inside] + Phosphate [inside] + H+ [inside] + Amylotriose [inside]
  rxn10174: H2O [inside] + ATP [inside] + Maltohexaose [outside] => ADP [inside] + Phosphate [inside] + H+ [inside] + Maltohexaose [inside]
Maltose/maltodextrin ABC transporter, permease protein MalG
  rxn05170: H2O [inside] + ATP [inside] + Maltose [outside] => ADP [inside] + Phosphate [inside] + H+ [inside] + Maltose [inside]
  rxn05608: H2O [inside] + ATP [inside] + Amylotriose [outside] => ADP [inside] + Phosphate [inside] + H+ [inside] + Amylotriose [inside]
  rxn10174: H2O [inside] + ATP [inside] + Maltohexaose [outside] => ADP [inside] + Phosphate [inside] + H+ [inside] + Maltohexaose [inside]
Maltose/maltodextrin ABC transporter, substrate binding periplasmic protein MalE
  rxn05170: H2O [inside] + ATP [inside] + Maltose [outside] => ADP [inside] + Phosphate [inside] + H+ [inside] + Maltose [inside]
  rxn05608: H2O [inside] + ATP [inside] + Amylotriose [outside] => ADP [inside] + Phosphate [inside] + H+ [inside] + Amylotriose [inside]
  rxn10174: H2O [inside] + ATP [inside] + Maltohexaose [outside] => ADP [inside] + Phosphate [inside] + H+ [inside] + Maltohexaose [inside]
Maltose/maltodextrin transport ATP-binding protein MalK (EC 3.6.3.19)
  rxn05170: H2O [inside] + ATP [inside] + Maltose [outside] => ADP [inside] + Phosphate [inside] + H+ [inside] + Maltose [inside]
  rxn05608: H2O [inside] + ATP [inside] + Amylotriose [outside] => ADP [inside] + Phosphate [inside] + H+ [inside] + Amylotriose [inside]
  rxn10174: H2O [inside] + ATP [inside] + Maltohexaose [outside] => ADP [inside] + Phosphate [inside] + H+ [inside] + Maltohexaose [inside]
Alpha-glucosidase (EC 3.2.1.20)
  rxn00022: H2O + Maltose => 2 D-Glucose
Maltodextrin glucosidase (EC 3.2.1.20)
  rxn00022: H2O + Maltose => 2 D-Glucose
Maltose-6'-phosphate glucosidase (EC 3.2.1.122)
  rxn00607: H2O + maltose-6-phosphate => D-Glucose + D-glucose-6-phosphate
Maltose O-acetyltransferase (EC 2.3.1.79)
  rxn01133: Acetyl-CoA + Maltose <=> CoA + Acetyl-maltose

Class: Carbohydrates > Di- and oligosaccharides